TSC22D1 (TSC22 domain family, member 1)
Signalling relations curated in SPIKE. Organism: Homo sapiens.

- Interacts with: DDB1 (Y2H) [PMID 17145710, 17353931]; LAS1L (Y2H) [PMID 17145710]; MFN1 (Y2H) [PMID 17145710]; PRPF19 (Y2H) [PMID 17145710, 17353931]; TIMM50 (Y2H) [PMID 17145710, 17353931]; BAG6 (Y2H) [PMID 17145710, 17353931]; USP9X (IP) [PMID 17353931]; GEMIN4 (Y2H) [PMID 17145710, 17353931]; MCTS1 (IP) [PMID 17353931]; TSC22D3 (Y2H) [PMID 17145710, 17353931]; MMS19 (Y2H) [PMID 17145710, 17353931]; SRPRB (Y2H) [PMID 17145710, 17353931]; ELOC (Y2H) [PMID 17145710]; SLC25A22 (Y2H) [PMID 17145710, 17353931]; PLEC (Y2H) [PMID 17145710]; HNRNPM (Y2H) [PMID 17145710, 17353931]; XPO7 (Y2H) [PMID 17145710, 17353931]; RPL38 (Y2H) [PMID 17145710]; COXFA4 (Y2H) [PMID 17145710]; NDUFA9 (Y2H) [PMID 17145710, 17353931]; ATP5MG (Y2H) [PMID 17145710]; COPB2 (Y2H) [PMID 17145710, 17353931]; IARS1 (IP) [PMID 17353931]; AHSA1 (IP) [PMID 17353931]; UCK2 (Y2H) [PMID 17145710]
- Interacts with: DPM1 (Y2H) [PMID 17145710]; HAX1 (Y2H) [PMID 17145710, 17353931]; NRBP1 (Y2H) [PMID 17145710, 17353931]; SERPINH1 (IP) [PMID 17353931]; RPS9 (Y2H) [PMID 17145710]; GMPPB (Y2H) [PMID 17145710]; XPO5 (Y2H) [PMID 17145710, 17353931]; RPN2 (Y2H) [PMID 17145710, 17353931]; MYO1D (Y2H) [PMID 17145710, 17353931]; RFC5 (Y2H) [PMID 17145710]; ASAH1 (IP) [PMID 16169070]; SFXN4 (Y2H) [PMID 17145710, 17353931]; HIGD1A (Y2H) [PMID 17145710, 17353931]; HSPB1 (Y2H) [PMID 17145710]; COPG1 (Y2H) [PMID 17145710, 17353931]; ARCN1 (Y2H) [PMID 17145710, 17353931]; GCN1 (Y2H) [PMID 17145710, 17353931]; TSC22D1 (Y2H) [PMID 16169070]; TSC22D1 (Y2H) [PMID 16169070]; POLDIP2 (Y2H) [PMID 17145710]; CORO2B (IP) [PMID 16169070]; DNAJB6 (Y2H) [PMID 17145710, 17353931]; SIL1 (IP) [PMID 17353931]; LONP1 (Y2H) [PMID 17145710, 17353931]; CLPX (Y2H) [PMID 17145710]
- Interacts with: DYNC1H1 (Y2H) [PMID 17145710, 17353931]; RBFOX1 (IP) [PMID 17353931]; EMC8 (Y2H) [PMID 17145710, 17353931]; FASTKD2 (Y2H) [PMID 17145710, 17353931]; FASTKD4 (Y2H) [PMID 17145710, 17353931]; SLC16A1 (Y2H) [PMID 17145710]; TMEM33 (Y2H) [PMID 17145710]; EPPK1 (Y2H) [PMID 17145710, 17353931]; PHB2 (Y2H) [PMID 17145710]; MAP3K12 (IP) [PMID 16169070]; SLC3A2 (Y2H) [PMID 17145710, 17353931]; CCDC59 (Y2H) [PMID 17145710, 17353931]; SLC25A10 (Y2H) [PMID 17145710, 17353931]; MTR (Y2H) [PMID 17145710, 17353931]; PSMB1 (Y2H) [PMID 17145710, 17353931]; FANCI (Y2H) [PMID 17145710, 17353931]; SFXN1 (Y2H) [PMID 17145710, 17353931]; MTHFD1L (Y2H) [PMID 17145710, 17353931]; PCNA (Y2H) [PMID 17145710]; RPS14 (Y2H) [PMID 17145710]; MCM3 (Y2H) [PMID 17145710, 17353931]; GSTK1 (Y2H) [PMID 17145710, 17353931]; MYO1B (Y2H) [PMID 17145710]; DNAAF5 (Y2H) [PMID 17145710, 17353931]; WNK1 (Y2H) [PMID 20936779]
- Interacts with: SETDB1 (IP) [PMID 16169070]; SNX2 (Y2H) [PMID 17145710]; CMPK1 (IP) [PMID 17353931]; APLP1 (IP) [PMID 16169070]; SSR4 (Y2H) [PMID 17145710, 17353931]; PCBP1 (Y2H) [PMID 17145710]; TPT1 (IP) [PMID 18325344]; CUL4A (Y2H) [PMID 17145710]; RANBP9 (IP) [PMID 17353931]; KRTCAP2 (Y2H) [PMID 17145710, 17353931]; CRB1 (Y2H) [PMID 17145710]; TOR1AIP2 (Y2H) [PMID 17145710, 17353931]; OR4C12 (Y2H) [PMID 17145710]; HSPB2 (IP) [PMID 17353931]; EFR3A (IP) [PMID 17353931]; ZW10 (Y2H) [PMID 17145710]; HACD3 (Y2H) [PMID 17145710]; OSTC (IP) [PMID 17353931]; TTC27 (Y2H) [PMID 17145710]; ELOB (Y2H) [PMID 17145710]; ATP5MK (Y2H) [PMID 17145710, 17353931]; CCDC90B (Y2H) [PMID 16169070]; TELO2 (IP) [PMID 17353931]; VEPH1 (Y2H) [PMID 17145710, 17353931]; EHD4 (Y2H) [PMID 17145710]
- Interacts with: SEC61A1 (Y2H) [PMID 17145710, 17353931]; RPA3 (Y2H) [PMID 17145710, 17353931]; CDK2 (Y2H) [PMID 17145710, 17353931]; CENPF (Y2H) [PMID 17145710]; CDC45 (Y2H) [PMID 17145710, 17353931]; RGS1 (IP) [PMID 16169070]; RB1CC1 (Y2H) [PMID 17145710]; MICOS13 (IP) [PMID 17353931]; NUP93 (Y2H) [PMID 17145710, 17353931]; MAGED2 (Y2H) [PMID 17145710, 17353931]